LCN1 (Homo sapiens): relations recorded in Comparative Toxicogenomics Database
Pathway Commons computed the links between genes from records about chemicals. Many just mean that two genes share a chemical or a treatment in the cited papers.

LCN1 has its expression controlled by NOG [PMID 27188386].
LCN1 has its state changed by ALDH1A1 [PMID 16461020, 27793605]; ALDH1A2 [PMID 10862743, 12547725, 16166285, 16368932, 16461020, 16818722 and 4 more]; ALDH1A3 [PMID 16207763, 16461020, 16836633, 17473173, 17526768, 18831967 and 1 more]; CYP26A1 [PMID 16461020, 18059332]; CYP26B1 [PMID 16461020, 29379198]; HCAR2 [PMID 16386710, 16461020]; HCAR3 [PMID 16386710, 16461020]; HMOX1 [PMID 16461020, 21660147]; PPARG [PMID 16461020]; PTGDS [PMID 16386710, 16461020]; PTGS1 [PMID 16386710, 16461020]; RDH10 [PMID 16461020, 16982809]; SDR16C5 [PMID 16461020, 27793605].
LCN1 is affected by 8-anilinonaphthalene-1-sulfonic acid; Arsenic Trioxide [PMID 25258189]; DAUDA; all-trans-retinoic acid; benzo[a]pyrene [PMID 22316170, 27901495]; bisphenol A [PMID 31601247]; cadmium atom [PMID 24376830]; clozapine [PMID 34122009]; deoxynivalenol [PMID 33890134]; dorsomorphin [PMID 27188386]; fonofos [PMID 22847954]; fulvestrant [PMID 31601247]; p-chloromercuribenzoic acid [PMID 26272509, 27188386]; parathion [PMID 22847954]; tebuconazole [PMID 30458266]; terbufos [PMID 22847954]; triclosan [PMID 30510588]; valproic acid [PMID 29154799].